Ortholog: Kunitz-type protease inhibitor 1
KEGG ortholog K15619
Symbol: SPINT1

Pathways:
Transcriptional misregulation in cancer (map05202)
Prostate cancer (map05215)

Functional classification:
KEGG Orthology (KO) > Brite Hierarchies > Protein families: metabolism > Peptidases and inhibitors
Peptidases and inhibitors > Peptidase inhibitors > Family I2: Kunitz - BPTI family

Genes in model organisms:
Homo sapiens (human): SPINT1
Mus musculus (house mouse): Spint1
Rattus norvegicus (rat): Spint1
Danio rerio (zebrafish): spint1a, spint1b

Cross-references:
GO: 0004867

References:
Shimomura T et al. Hepatocyte growth factor activator inhibitor, a novel Kunitz-type serine protease inhibitor. J Biol Chem 272:6370-6 (1997) PMID:9045658
Nagaike K et al. Defect of hepatocyte growth factor activator inhibitor type 1/serine protease inhibitor, Kunitz type 1 (Hai-1/Spint1) leads to ichthyosis-like condition and abnormal hair development in mice. Am J Pathol 173:1464-75 (2008) doi:10.2353/ajpath.2008.071142
